Desipramine
organism not stated, Comparative Toxicogenomics Database, MeSH D003891

Desipramine results in decreased activity of protein:
- SLC6A2 (PMID 16725121)
- SMPD1 (PMID 15040013)

Desipramine results in decreased secretion of protein:
- NPY (PMID 2455193)

Interactions in context:
- Desipramine inhibits the reaction [Potassium Chloride results in increased phosphorylation of CREB1 protein] (PMID 7603449)
- CYP2D6 protein affects the metabolism of Desipramine (PMID 15172931)

Effects on cell and tissue processes:
- Desipramine inhibits the reaction [Tyramine results in increased regulation of blood pressure], in Blood Vessels (PMID 7197970)
- [Desipramine results in decreased uptake of amezinium] inhibits the reaction [amezinium results in increased regulation of blood pressure], in Blood Vessels (PMID 7197970)
